Organism: Homo sapiens

Regulation collected from pathway and interaction resources:
- CDK19 (Cyclin-dependent kinase 19) acts on [this gene product] [HPRD, PhosphoPoint; PMID 12501247]
- Signalling regulators without a cited paper, each activates [this gene product]: DDX19B+GLE1+NDC1+NUP107+NUP133+NUP155+NUP160+NUP188+NUP205+NUP210+NUP214+NUP35+NUP37+NUP43+NUP54+NUP58+NUP62+NUP85+NUP88+NUP93+POM121+RANBP2+SEH1L [KEGG-MEDICUS]
- ESR1 (Estrogen receptor) regulates transcription of [this gene product] [HTRIdb; PMID 18414489]
- HIF1A (Hypoxia-inducible factor 1-alpha) regulates transcription of [this gene product] [HTRIdb; PMID 19828020]
- SP1 (Transcription factor Sp1) induces transcription of [this gene product] [ExTRI, NTNU.Curated; PMID 23018034]
- SRSF2 (Serine/arginine-rich splicing factor 2) induces transcription of [this gene product] [IntAct; PMID 23663783]
- hsa-miR-188 targets the mRNA of [this gene product] [miRTarBase; PMID 31555692]
- Binding partners, no direction known: CLK1 [HINT, HuRI; PMID 33961781]; DUSP11 [HPRD, SPIKE; PMID 9685386, 16189514]; LUC7L [HINT, HuRI; PMID 33961781]; LUC7L2 [HuRI, IntAct; PMID 25416956, 31515488, 32296183]; RBBP6 [HINT, IntAct, Lit-BM-17; PMID 33961781, 18624398]; RNPS1 [HINT, HuRI, IntAct, SPIKE; PMID 17353931, 33961781, 32296183]; SDCBP [HuRI, IntAct; PMID 25416956, 32296183]; SREK1 [HINT, HPRD, InnateDB, Lit-BM-17; PMID 14559993, 33961781]; SRPK1 [HINT, InnateDB, IntAct; PMID 23602568, 33961781]; SRPK2 [HINT, InnateDB, IntAct; PMID 23602568, 33961781]

Intercellular roles and location: intracellular

Target: SRSF7
Identifier: Q16629
Protein name: Serine/arginine-rich splicing factor 7